MNXR100123: Gamma-glutamyl hydrolase (6THF), extracellular

Reaction: Hexaglutamyl folate (THF) + H2O = Pentaglutamyl folate (THF) + L-glutamate
Mass and charge balanced.
Compounds:
- Hexaglutamyl folate (THF) (MNXM3616; biggM:6thf), C44H51N12O21, charge -7, SMILES NC1=NC2=C(NC(CNC3=CC=C(C(=O)N(C(=O)CCC(N)C(=O)[O-])[C@](C(=O)CCC(N)C(=O)[O-])(C(=O)OC(=O)CCC(N)C(=O)[O-])C(CC(=O)[O-])(C(=O)CCC(N)C(=O)[O-])C(=O)CCC(N)C(=O)[O-])C=C3)CN2)C([O-])=N1
- H2O (WATER; mnx:WATER), H2O, charge 0, SMILES [H]O[H]
- Pentaglutamyl folate (THF) (MNXM3687; biggM:5thf), C39H45N11O18, charge -6, SMILES [NH-]C1=NC2=C(NC(CNC3=CC=C(C(=O)N(C(=O)CCC(N)C(=O)[O-])[C@@](C(=O)CCC(N)C(=O)[O-])(C(=O)OC(=O)CCC(N)C(=O)[O-])C(CC(=O)[O-])C(=O)CCC(N)C(=O)[O-])C=C3)CN2)C(O)=N1
- L-glutamate (MNXM741173; chebi:29985), C5H8NO4, charge -1, SMILES [NH3+][C@@H](CCC(=O)[O-])C(=O)[O-]

The same reaction in each source database:
- BiGG GGH_6THFe (Gamma-glutamyl hydrolase (6THF), extracellular): L-Glutamate + Pentaglutamyl folate (THF) = H2O H2O + Hexaglutamyl folate  (THF)
- BiGG GGH_6THFl (Gamma-glutamyl hydrolase (6THF), lysosomal): Pentaglutamyl folate (THF) + L-Glutamate = Hexaglutamyl folate  (THF) + H2O H2O
